A compound

Properties
  Formula: C30H50O5
  Exact mass: 490.3658
  Mol weight: 490.71

Pathways
  Biosynthesis of various plant secondary metabolites (map00999)

The compound described above: Cycloastragenol
KEGG compound C23246

Cross-references
  CAS: 78574-94-4
  PubChem: 533483034
